replication factor C subunit 2/4
KEGG ortholog K10755
Symbol: RFC2_4

[Pathways]
* DNA replication (map03030)
* Base excision repair (map03410)
* Nucleotide excision repair (map03420)
* Mismatch repair (map03430)

[Diseases]
* Williams-Beuren syndrome (H01439)
* Morimoto-Ryu-Malicdan neuromuscular syndrome (H02840)

[Functional classification]
* KEGG Orthology (KO) > Brite Hierarchies > Protein families: genetic information processing > DNA replication proteins
* KEGG Orthology (KO) > Brite Hierarchies > Protein families: genetic information processing > Chromosome and associated proteins
* KEGG Orthology (KO) > Brite Hierarchies > Protein families: genetic information processing > DNA repair and recombination proteins
* DNA replication proteins > Eukaryotic type > DNA Replication Elongation Factors > RFC (replication factor C)
* DNA replication proteins > Eukaryotic type > DNA Replication Termination Factors > ELG1-RFC complex
* Chromosome and associated proteins > Eukaryotic type > Sister chromatid cohesion proteins > CTF18-RFC complex
* DNA repair and recombination proteins > Eukaryotic type > SSBR (single strand breaks repair) > MMR (mismatch excision repair) > RFC (replication factor C)
* DNA repair and recombination proteins > Eukaryotic type > Check point factors > HRAD17(Rad24)-RFC complex

[Genes in model organisms]
* Homo sapiens (human): RFC2, RFC4
* Mus musculus (house mouse): Rfc4, Rfc2
* Drosophila melanogaster (fruit fly): RfC4, CG8142
* Caenorhabditis elegans (nematode): rfc-4, rfc-2
* Saccharomyces cerevisiae (budding yeast): RFC2, RFC4
* Arabidopsis thaliana (thale cress): EMB1968, RFC2
* Rattus norvegicus (rat): Rfc2, Rfc4
* Danio rerio (zebrafish): rfc4, rfc2
* Schizosaccharomyces pombe (fission yeast): rfc2, rfc4
* Oryza sativa japonica (Japanese rice): OsRFC4, OsJ_35406

[References]
* Kim J et al. Contrasting effects of Elg1-RFC and Ctf18-RFC inactivation in the absence of fully functional RFC in fission yeast. Nucleic Acids Res 33:4078-89 (2005) doi:10.1093/nar/gki728
